MNXR166845: magnesium-protoporphyrin IX monomethyl ester (oxidative) cyclase

Reaction: 2 H(+) + 3 O2 + 3 NADPH + Mg-protoporphyrin IX 13-monomethyl ester = 3 NADP(+) + 3,8-divinyl protochlorophyllide a + 5 H2O
Mass and charge balanced.
EC numbers: 1.14.13.81 (magnesium-protoporphyrin IX monomethyl ester (oxidative) cyclase)

The same reaction in each source database:
- Rhea 33235: Mg-protoporphyrin IX 13-monomethyl ester + 3 NADPH + 3 O2 + 2 H(+) = 3,8-divinyl protochlorophyllide a + 3 NADP(+) + 5 H2O
